Pathway: lipoprotein biosynthesis (diacylglyceryl transfer)
Organism: Rhizobium meliloti (strain 1021) (Ensifer meliloti) (Sinorhizobium meliloti)

Class: Protein modification

Member: Phosphatidylglycerol--prolipoprotein diacylglyceryl transferase, gene lgt (R02343), UniProt Q92N77, EC 2.5.1.145
  L-cysteinyl-[prolipoprotein] + a 1,2-diacyl-sn-glycero-3-phospho-(1'-sn-glycerol) = an S-1,2-diacyl-sn-glyceryl-L-cysteinyl-[prolipoprotein] + sn-glycerol 1-phosphate + H(+) [RHEA:56712]
  Location: Cell inner membrane; Multi-pass membrane protein
  Evidence for the pathway: by sequence model
